butanoyl-CoA + L-tryptophan = N-(butanoyl)-L-tryptophan(1-) + CoA + H(+)
Rhea reaction RHEA:88435

Left side:
- butanoyl-CoA [butyryl-CoA(4−)]: CHEBI:57371; formula C25H38N7O17P3S, charge -4; SMILES CCCC(=O)SCCNC(=O)CCNC(=O)[C@H](O)C(C)(C)COP(=O)([O-])OP(=O)([O-])OC[C@H]1O[C@@H](n2cnc3c(N)ncnc32)[C@H](O)[C@@H]1OP(=O)([O-])[O-]
- L-tryptophan [L-tryptophan zwitterion]: CHEBI:57912; formula C11H12N2O2, charge 0; SMILES [NH3+][C@@H](Cc1c[nH]c2ccccc12)C(=O)[O-]
Right side:
- N-(butanoyl)-L-tryptophan(1-): CHEBI:747648; formula C15H17N2O3, charge -1
- CoA [coenzyme A(4−)]: CHEBI:57287; formula C21H32N7O16P3S, charge -4; SMILES CC(C)(COP(=O)([O-])OP(=O)([O-])OC[C@H]1O[C@@H](n2cnc3c(N)ncnc32)[C@H](O)[C@@H]1OP(=O)([O-])[O-])[C@@H](O)C(=O)NCCC(=O)NCCS
- H(+) [hydron]: CHEBI:15378; formula H, charge 1; SMILES [H+]
Status: approved, chemically balanced.
Cross-references: MetaCyc RXN-25763
Specific form of: a fatty acyl-CoA + L-tryptophan = an N-(fatty acyl)-L-tryptophan + CoA + H(+) (RHEA:88243)

Literature: PMID:41429352
